Pathway figure: Model for box C/D snoRNA maturation in yeast
Paper: Nuclear fate of yeast snoRNA is determined by co-transcriptional Rnt1 cleavage. Pawel Grzechnik, et al. Nat Commun. 2018;9:1783. PMC5934358, F7

Caption: Model for box C/D snoRNA maturation in yeast. Co-transcriptional cleavage mediated by Rnt1 removes the cap structure from box C/D pre-snoRNA and so directs the precursor to the snoRNP synthesis pathway in WT cells. In the rnt1Δ strain, retained m7G cap marks the RD box C/D pre-snoRNA as mRNA resulting in cytoplasmic localization of 5ʹ and 3ʹunprocessed snoRNA
